Reaction: ethanol (MNXM1108092) + a ubiquinone (MNXM731778) = a ubiquinol (MNXM732273) + acetaldehyde (MNXM75)
Not balanced or not checked.

The same reaction in each source database:
- MetaCyc: ethanol + a ubiquinone <=> acetaldehyde + a ubiquinol
- ModelSEED: Ethanol + Ubiquinones = Acetaldehyde + Ubiquinols

Names: alcohol:quinone oxidoreductase; RXN-11039.c; alcohol dehydrogenase (quinone); associated quinohaemoprotein alcohol dehydrogenase; type III ADH
EC numbers: 1.1.5.5 (alcohol dehydrogenase (quinone))
Source identifiers: MetaCyc RXN-11039, ModelSEED rxn21330
MetaNetX MNXR112902
